Target: KIR3DS1
Organism: Homo sapiens
Identifier: Q14943
Protein name: Killer cell immunoglobulin-like receptor 3DS1

Regulation collected from pathway and interaction resources:
1. HLA-F (HLA class I histocompatibility antigen, alpha chain F) acts on KIR3DS1 [CellChatDB, CellPhoneDB, HINT, ICELLNET, IntAct; PMID 28484462, 27455421, 27649529]
2. HLA-B (HLA class I histocompatibility antigen, B alpha chain) activates KIR3DS1 [HPRD, ICELLNET, Wang; PMID 12134147, 28603523]

Intercellular roles and location: cell surface, cell surface ligand, extracellular, intracellular, plasma membrane, plasma membrane transmembrane, receptor, transmembrane